TTP (cpd00357) in ModelSEED biochemistry

formula C10H13N2O14P3, charge -4, mass 479.0; SMILES Cc1cn([C@H]2C[C@H](O)[C@@H](COP(=O)([O-])OP(=O)([O-])OP(=O)([O-])[O-])O2)c(=O)[nH]c1=O; InChIKey NHVNXKFIZYSCEB-XLPZGREQSA-J

Synonyms: 2'-deoxythymidine 5'-triphosphate tetraanion; 5'-O-({[(phosphonatooxy)phosphinato]oxy}phosphinato)thymidine; Deoxythymidine 5'-triphosphate; Deoxythymidine triphosphate; dTTP; dTTP tetraanion; thymidine 5'-(tetrahydrogen triphosphate); thymidine 5'-triphosphate

KEGG C00459; MetaCyc TTP; ChEBI 37568; BiGG dttp

Formed in:
- ATP + dTDP <=> ADP + TTP (rxn01512, EC 2.7.4.6)
- PPi => TTP (rxn05819, EC 2.7.7.7)
- TTP [outside] <=> TTP [inside] (rxn09686)
- H+ [outside] + TTP [outside] <=> H+ [inside] + TTP [inside] (rxn29871)
- ATP + TPP => ADP + TTP (rxn30662)
- dTDP [inside] + TTP [outside] <=> dTDP [outside] + TTP [inside] (rxn34498)
Consumed in:
- H2O + TTP => Phosphate + H+ + dTDP (rxn01514, EC 3.6.1.15, 3.6.1.39)
- TTP + Cytidine <=> CMP + H+ + dTDP (rxn01515, EC 2.7.1.48)
- Uridine + TTP <=> H+ + UMP + dTDP (rxn01516, EC 2.7.1.48)
- H+ + Glucose-1-phosphate + TTP <=> PPi + dTDPglucose (rxn01675, EC 2.7.7.24)
- H+ + D-Galactose 1-phosphate + TTP <=> PPi + dTDP-galactose (rxn01676, EC 2.7.7.32)
- 0.884 dATP + 0.6692 dGTP + 0.6684 dCTP + 0.8807 TTP <=> 3.1023 PPi + DNA (rxn05294)
- H2O + TTP => PPi + H+ + dTMP (rxn09014, EC 3.6.1.-)
- NAD + TTP <=> NADP + H+ + dTDP (rxn10060, EC 2.7.1.23)
- 1.37 ATP + 0.298 dATP + 0.202 dGTP + 0.202 dCTP + 0.298 TTP <=> 1.37 ADP + 1.37 Phosphate + PPi + 0.3087 DNA (rxn12360)
- 100 H2O + 100 ATP + 27 dATP + 23 dGTP + 23 dCTP + 27 TTP <=> 100 ADP + 100 Phosphate + 100 PPi + 100 H+ + DNA, Shewanella oneidensis MR-1 (rxn13694)
- TTP <=> PPi + dTTP_biomass (rxn31141)
- 0.246 ATP + 0.239 GTP + 0.259 CTP + 0.258 UTP + 0.254 dATP + 0.246 dGTP + 0.268 dCTP + 0.259 TTP <=> Nucleic_acids (rxn31599)
- TTP <=> PPi + C00459_biomass (rxn31635)
- TTP + Deoxycytidine <=> H+ + dCMP + dTDP (rxn36688, EC 2.7.1.74)
- TTP + phytolmonophosphate <=> dTDP + Phytyl diphosphate (rxn37301, EC 2.7.4.-)
- 2 H2O + TTP => 2 Phosphate + 2 H+ + dTMP (rxn44853)
- H+ + TTP + N-Acetyl-alpha-D-glucosamine 1-phosphate <=> PPi + dTDP-N-acetyl-alpha-D-glucosamine (rxn48469)
- H+ + D-Galactose 1-phosphate + TTP <=> PPi + dTDP-D-galactose (rxn49123)
- H+ + TTP + Deoxyribonucleotide <=> dTDP + 2'-Deoxyribonucleoside diphosphate (rxn55201)
- dGMP + TTP <=> dGDP + dTDP (rxn55205)